Reaction: pyruvate (MNXM23) + propanal (MNXM821) = (3Z)-4-hydroxy-2-oxohexenoate (MNXM9881)
Not balanced or not checked.
Compounds:
- pyruvate (MNXM23; chebi:15361), C3H3O3, charge -1, SMILES CC(=O)C(=O)[O-]
- propanal (MNXM821; chebi:17153), C3H6O, charge 0, SMILES CCC=O
- (3Z)-4-hydroxy-2-oxohexenoate (MNXM9881; metacycM:CPD-9166), C6H7O4, charge -1, SMILES CC/C(O)=C/C(=O)C(=O)[O-]

The same reaction in each source database:
- ModelSEED: 2 H+ + 2-oxo-4-hydroxyhexanoate = Pyruvate + Propanal

Names: RXN-8843.c

Source identifiers: ModelSEED rxn25190
MetaNetX MNXR177336
